Organism: Homo sapiens

Components:
RBX1 (E3 ubiquitin-protein ligase RBX1, UniProt P62877)
CUL2 (Cullin-2, UniProt Q13617)
ELOC (Elongin-C, UniProt Q15369)
ELOB (Elongin-B, UniProt Q15370)
KLHDC3 (Kelch domain-containing protein 3, UniProt Q9BQ90)

EC: 2.3.2.27
Evidence: biological system reconstruction evidence based on inference from background scientific knowledge used in manual assertion (ECO:0005547)
References: PMID 27222660, PMID 22649776, PMID 34743205

Complex: KLHDC3-Elongin C-Elongin B E3 ubiquitin ligase complex
Complex Portal accession: CPX-2228
Also called: CRL2( KLHDC3) complex; CBC(KLHDC3) complex

E3 ubiquitin ligase complex which targets degradation signals (degrons) within the C-termini of substrate proteins in a pathway termed destruction via C-end degrons (DesCEND). The C-degron is generally a motif of fewer than ten residues ending with -Arg-(Xaa)n-Arg-Gly, -Arg-(Xaa)n-Lys-Gly, or -Arg-(Xaa)n-Gln-Gly and can be present in full-length proteins, truncated proteins or proteolytically cleaved forms. Substrates include the cell cycle regulator CDKN2A (Q8N726).

Properties: The cullin protein (CUL2) acts as an assembly factor that provides a scaffold for assembly of a RING box-domain protein (RBX1), the adaptor subunits (ELOB and ELOC) and a substrate receptor (KLHDC3) which in turn recognize specific substrate proteins for ubiquitination.

Gene Ontology: Cul2-RING ubiquitin ligase complex (GO:0031462); ubiquitin protein ligase activity (GO:0061630); ubiquitin-dependent protein catabolic process via the C-end degron rule pathway (GO:0140627)